itpr3, inositol 1,4,5-trisphosphate receptor, type 3 (Danio rerio)

Lipid-related gene in the LIPID MAPS Proteome Database (LMP012261). Gene ID 794666. UniProt A8WG42.

Synonyms: si:dkey-163f12.8
GO function: inositol 1,4,5-trisphosphate-sensitive calcium-release channel activity (IEA)
GO component: endoplasmic reticulum (IEA); membrane (IEA)
Domains: Inositol 1,4,5-trisphosphate-binding protein receptor; Inositol 1,4,5-trisphosphate/ryanodine receptor; MIR_motif; Ryanodine receptor-related